phenolic malonylglucosides biosynthesis

Organism: Arabidopsis thaliana
Source: AraCyc PMN 17

Identifier: PWY-6930
Pathway class: Detoxification; Metabolic Clusters
References: PMID 15860007, 20626660, 7894495

Summary:
Supporting evidence for this pathway in Arabidopsis thaliana col: Enzyme(s) that catalyzes one or more of the key reactions in this pathway were predicted in Arabidopsis thaliana col. Summary from MetaCyc: General Background Plants must confront many different dangerous xenobiotic compounds in their environments. Often, plant enzymes modify these compounds to change their reactivity and/or subcellular localization in order to render them less toxic [PMID 20626660]. Glycosylation, glutathione conjugation, sulfonylation, and other modifications have been observed in many plant species and their role in detoxification has been compared to xenobiotic modifications that take place in the liver [PMID 7894495]. Sometimes, multiple modifications may be introduced sequentially, such as the glycosylation followed by malonylation depicted in this pathway [PMID 6303788, 1832837, 20626660, 11598135]. About This Pathway Naphthols are phenolic xenobiotic compounds that may be encountered in the soil by plants. Studies on tobacco cultured cells indicate that naphthols are harmful. Not surprisingly, tobacco, as well as several other plant species, including Arabidopsis thaliana, Medicago truncatula, and Oryza sativa (rice) modify naphthols forming compounds such as 2-naphthol 6'-O-malonylglucoside [PMID 15860007, 20626660]. In this pathway, glucosyl moieties are first introduced by glucosyltransferases. When plants are grown in liquid media, glucosylated naphthols are excreted into the solution by some plant species, including Arabidopsis and tobacco [PMID 20626660]. However, malonyltransferases, such as two enzymes identified in Arabidopsis (PMaT1 and PMaT2) and one in tobacco can further modify the glucosylated naphthols to produce malonylated glucosides. In contrast to the glucosides, these doubly modified compounds appear to be retained within plants, presumably within the vacuole [PMID 20626660]. The compounds present in this pathway represent a subset of the products that can be formed by PMaT1 and PMaT2 in vitro. Further work will be required to understand the biologically relevant substrates of these enzymes and to gain a better understanding of how both glycosylation and subsequent malonylation of compounds contribute to plant defense against both xenobiotics and endogenously produced harmful compounds [PMID 20626660].

Steps:
1. 2-naphthol + UDP-α-D-glucose => 2-naphthol glucoside + UDP + H+ (EC 2.4.1.35; RXN-12696)
   no enzyme is linked to this step in the database
2. 2-naphthol glucoside + malonyl-CoA => 2-naphthol 6'-O-malonylglucoside + coenzyme A (EC 2.3.1; RXN-12695)
   enzyme: 2-naphthol glucoside glucoside 6'-O malonyltransferase, encoded by AT3G29670; evidence: PMID 20626660. Note: PMaT2 is a phenolic glucoside malonyltransferase based on in vitro assays [PMID 20626660]. In these assays, PMaT2 showed highest activity with 4-methylumbelliferyl glucoside (372 +/- 24 nkat mg protein^-1) followed by phenyl glucoside. It showed less activity with 4-nitrophenyl glucoside, 1-naphthol glucoside, and kaempferol 7-O-glucoside. In contrast to PMaT1, it showed relatively low activity against 2-naphthol glucoside. And, no activity could be detected against daidzin or kaempferol-3-glucoside, even though PMaT1 could use both of these compounds as substrates [PMID 20626660]. The role and biological importance of PMaT2-mediated malonylation in the modification of external xenobiotic glucosides, as well as potential endogenous phenolic glucosides require further investigation.
   enzyme: enzyme, encoded by AT5G39090, AT5G39080
   enzyme: 2-naphthol glucoside 6'-O malonyltransferase, encoded by AT5G39050; evidence: PMID 20626660. Note: PMaT1 is a phenolic glucoside malonyltransferase based on the analysis of the metabolic phenotype of a pmat1 mutant as well as in vitro assays [PMID 20626660]. In these assays, PMaT1 showed high activity with 2-naphthol glucoside (100%) and slightly higher activity with kaempferol 7-O-glucoside (108%) (with a Km of 31 µM and a kcat of 33 sec^-1). It showed less activity with 1-naphthol glucoside (78%), kaempferol-3-glucoside (68%), and daidzin (42%). Very low activity was observed using 4-methylumbelliferyl glucoside (13%) or scopolin (8%) as the substrate. And, no activity could be detected against kaempferol 3,7-O-diglucoside, salicylate 2-O-β-D-glucoside, or phlorizin [PMID 20626660]. Additional kinetic details are provided with individual reactions below. The activty profile and substrate specificity of PMaT1 differed from that observed with the related PMaT2 enzyme [PMID 20626660]. In Arabidopsis, phenolic xenobiotics such as naphthols are regularly glucosylated in order to help detoxify them. They may then be exported from the cell as glucosides. However, malonyltranferases, such as PMaT1 can further modify these compounds. If this directs them for storage in the vacuole, it would be expected to serve as a protective modification, however, it appears that germinating seeds over-expressing PMAT1 are more sentive to 2-naphthol, perhaps due to a build-up of 2-naphthol 6'-O-malonylglucoside in the cytosol. Therefore the role of PMaT1-mediated xenobiotic glucoside malonylation in plant growth requires further investigation. It is also possible that PMaT1 could act on endogenous phenolic glucosides found in Arabidopsis. [PMID 20626660].
3. 1-naphthol + UDP-α-D-glucose => 1-naphthol glucoside + UDP + H+ (EC 2.4.1.35; RXN-12698)
   no enzyme is linked to this step in the database
4. 1-naphthol glucoside + malonyl-CoA => 1-naphthol 6'-O-malonylglucoside + coenzyme A (EC 2.3.1; RXN-12697)
   enzyme: 1-naphthol glucoside glucoside 6'-O malonyltransferase, encoded by AT3G29670; evidence: PMID 20626660. Note: PMaT2 is a phenolic glucoside malonyltransferase based on in vitro assays [PMID 20626660]. In these assays, PMaT2 showed highest activity with 4-methylumbelliferyl glucoside (372 +/- 24 nkat mg protein^-1) followed by phenyl glucoside. It showed less activity with 4-nitrophenyl glucoside, 1-naphthol glucoside, and kaempferol 7-O-glucoside. In contrast to PMaT1, it showed relatively low activity against 2-naphthol glucoside. And, no activity could be detected against daidzin or kaempferol-3-glucoside, even though PMaT1 could use both of these compounds as substrates [PMID 20626660]. The role and biological importance of PMaT2-mediated malonylation in the modification of external xenobiotic glucosides, as well as potential endogenous phenolic glucosides require further investigation.
   enzyme: enzyme, encoded by AT5G39090, AT5G39080
   enzyme: 1-naphthol glucoside 6'-O malonyltransferase, encoded by AT5G39050; evidence: PMID 20626660. Note: PMaT1 is a phenolic glucoside malonyltransferase based on the analysis of the metabolic phenotype of a pmat1 mutant as well as in vitro assays [PMID 20626660]. In these assays, PMaT1 showed high activity with 2-naphthol glucoside (100%) and slightly higher activity with kaempferol 7-O-glucoside (108%) (with a Km of 31 µM and a kcat of 33 sec^-1). It showed less activity with 1-naphthol glucoside (78%), kaempferol-3-glucoside (68%), and daidzin (42%). Very low activity was observed using 4-methylumbelliferyl glucoside (13%) or scopolin (8%) as the substrate. And, no activity could be detected against kaempferol 3,7-O-diglucoside, salicylate 2-O-β-D-glucoside, or phlorizin [PMID 20626660]. Additional kinetic details are provided with individual reactions below. The activty profile and substrate specificity of PMaT1 differed from that observed with the related PMaT2 enzyme [PMID 20626660]. In Arabidopsis, phenolic xenobiotics such as naphthols are regularly glucosylated in order to help detoxify them. They may then be exported from the cell as glucosides. However, malonyltranferases, such as PMaT1 can further modify these compounds. If this directs them for storage in the vacuole, it would be expected to serve as a protective modification, however, it appears that germinating seeds over-expressing PMAT1 are more sentive to 2-naphthol, perhaps due to a build-up of 2-naphthol 6'-O-malonylglucoside in the cytosol. Therefore the role of PMaT1-mediated xenobiotic glucoside malonylation in plant growth requires further investigation. It is also possible that PMaT1 could act on endogenous phenolic glucosides found in Arabidopsis. [PMID 20626660].
5. 4-methylumbelliferyl glucoside + malonyl-CoA => 4-methylumbelliferone 6'-O-malonylglucoside + coenzyme A (EC 2.3.1; RXN-12699)
   enzyme: 4-methylumbelliferyl glucoside 6'-O-malonyltransferase, encoded by AT3G29670; evidence: PMID 20626660. Note: PMaT2 is a phenolic glucoside malonyltransferase based on in vitro assays [PMID 20626660]. In these assays, PMaT2 showed highest activity with 4-methylumbelliferyl glucoside (372 +/- 24 nkat mg protein^-1) followed by phenyl glucoside. It showed less activity with 4-nitrophenyl glucoside, 1-naphthol glucoside, and kaempferol 7-O-glucoside. In contrast to PMaT1, it showed relatively low activity against 2-naphthol glucoside. And, no activity could be detected against daidzin or kaempferol-3-glucoside, even though PMaT1 could use both of these compounds as substrates [PMID 20626660]. The role and biological importance of PMaT2-mediated malonylation in the modification of external xenobiotic glucosides, as well as potential endogenous phenolic glucosides require further investigation.
   enzyme: enzyme, encoded by AT5G39090, AT5G39080
   enzyme: 4-methylumbelliferyl glucoside 6'-O malonyltransferase, encoded by AT5G39050; evidence: PMID 20626660. Note: PMaT1 is a phenolic glucoside malonyltransferase based on the analysis of the metabolic phenotype of a pmat1 mutant as well as in vitro assays [PMID 20626660]. In these assays, PMaT1 showed high activity with 2-naphthol glucoside (100%) and slightly higher activity with kaempferol 7-O-glucoside (108%) (with a Km of 31 µM and a kcat of 33 sec^-1). It showed less activity with 1-naphthol glucoside (78%), kaempferol-3-glucoside (68%), and daidzin (42%). Very low activity was observed using 4-methylumbelliferyl glucoside (13%) or scopolin (8%) as the substrate. And, no activity could be detected against kaempferol 3,7-O-diglucoside, salicylate 2-O-β-D-glucoside, or phlorizin [PMID 20626660]. Additional kinetic details are provided with individual reactions below. The activty profile and substrate specificity of PMaT1 differed from that observed with the related PMaT2 enzyme [PMID 20626660]. In Arabidopsis, phenolic xenobiotics such as naphthols are regularly glucosylated in order to help detoxify them. They may then be exported from the cell as glucosides. However, malonyltranferases, such as PMaT1 can further modify these compounds. If this directs them for storage in the vacuole, it would be expected to serve as a protective modification, however, it appears that germinating seeds over-expressing PMAT1 are more sentive to 2-naphthol, perhaps due to a build-up of 2-naphthol 6'-O-malonylglucoside in the cytosol. Therefore the role of PMaT1-mediated xenobiotic glucoside malonylation in plant growth requires further investigation. It is also possible that PMaT1 could act on endogenous phenolic glucosides found in Arabidopsis. [PMID 20626660].

Genes (4): PMAT2, AT5G39090, AT5G39080, PMAT1
